heptelidic acid
Oryctolagus cuniculus, Comparative Toxicogenomics Database, MeSH C027285

Heptelidic acid results in decreased activity of protein:
- GAPDH (PMID 15788719)

Interactions in context:
- [Glyceraldehyde 3-Phosphate co-treated with NAD] inhibits the reaction [heptelidic acid results in decreased activity of GAPDH protein] (PMID 15788719)
- Glyceraldehyde 3-Phosphate inhibits the reaction [heptelidic acid results in decreased activity of GAPDH protein] (PMID 15788719)
- heptelidic acid inhibits the reaction [[GAPDH protein co-treated with acetyl phosphate co-treated with NAD co-treated with Glutathione] results in increased reduction of sodium arsenate analog] (PMID 19474219)
- heptelidic acid inhibits the reaction [[GAPDH protein co-treated with NAD co-treated with Glyceraldehyde 3-Phosphate co-treated with Glutathione] results in increased reduction of sodium arsenite analog] (PMID 15788719)
